Reaction: SL-ADP + phosphate = SL-ATP + H2O
Not balanced or not checked.
Compounds:
- SL-ADP (MNXM165158; sabiorkM:22816)
- phosphate (MNXM9; chebi:43474), HO4P, charge -2, SMILES [H]OP(=O)([O-])[O-]
- SL-ATP (MNXM165159; sabiorkM:22817)
- H2O (WATER; mnx:WATER), H2O, charge 0, SMILES [H]O[H]

The same reaction in each source database:
- SABIO-RK: H2O + SL-ATP = Phosphate + SL-ADP

Names: myosin ATPase
EC numbers: 5.6.1.8 (myosin ATPase)
Source identifiers: SABIO-RK 8175
MetaNetX MNXR133740
